AFAP1L2 (Homo sapiens): relations recorded in PhosphoSitePlus

AFAP1L2 has its phosphorylation controlled by RET [PMID 18180459, 19060924, 20190765, 20736484, 21376226].